Caption: Metabolic pathway of α-farnesene synthesis from lipid substrate in Y. lipolytica. Lipid was activated to FA-CoA, which converts to acetyl-CoA through β-oxidation. Acetyl-CoA was transported to cytoplasm and α-farnesene synthesized via the MVA pathway. Here, Erg20 and FS were used by a linker with GGGS amino acid sequence. FFA free fatty acid; FA-CoA fatty acid-CoA; Black bold font, overexpression of proteins
Paper: α-Farnesene production from lipid by engineered Yarrowia lipolytica. Yinghang Liu, et al. Bioresour Bioprocess. 2021 Dec;8(1):78. PMC10991571, F1
Pathway figure: Alpha-Farnesene production from lipid by engineered Yarrowia lipolytica
